EC 4.1.2.33: fucosterol-epoxide lyase

Other names: (24R,24'R)-fucosterol-epoxide acetaldehyde-lyase
Class: Lyases (EC 4.-.-.-) > Carbon-carbon lyases (EC 4.1.-.-) > Aldehyde-lyases (EC 4.1.2.-)
Reaction catalysed:
- (24R,24(1)R)-fucosterol epoxide = desmosterol + acetaldehyde
Rhea reactions: (24R,24(1)R)-fucosterol epoxide = desmosterol + acetaldehyde (RHEA:10884)
Comments:
- The insect enzyme is involved in the conversion of sitosterol into cholesterol.
